Co-precorrin-5B (cpd40078) in ModelSEED biochemistry

formula C43H43CoN4O16, charge -7; SMILES C[C@]1(CC(=O)[O-])C(CCC(=O)[O-])=C2C[C@@]3(C)C(=CC(=O)[O-])C(CCC(=O)[O-])=C4CC5=[N+]6C(=C7[N]8C(=CC1=[N+]2[Co-2]86[NH+]43)[C@@H](CCC(=O)[O-])[C@]7(C)CC(=O)[O-])[C@H](CC(=O)[O-])[C@@]5(C)CCC(=O)[O-]; InChIKey MAWUGWJFVSKHJQ-UHJIWUOVSA-H

ChEBI 60063

Formed in:
- H2O + Cobalt-precorrin 5A <=> H+ + Acetaldehyde + Co-precorrin-5B (rxn49763)
Consumed in:
- S-Adenosyl-L-methionine + Co-precorrin-5B <=> S-Adenosyl-homocysteine + H+ + Cobalt-precorrin 6 (rxn49764)